MNXR163720: 15,16-epoxydolabrene,[reduced NADPH---hemoprotein reductase]:oxygen oxidoreductase (3beta-hydroxy-15,16-epoxydolabrene-forming)

Reaction: [Reduced NADPH---hemoprotein reductase] + O2 + 15,16-epoxydolabrene = [Oxidized NADPH---hemoprotein reductase] + 3beta-hydroxy-15,16-epoxydolabrene + H2O
Not balanced or not checked.
Compounds:
- [Reduced NADPH---hemoprotein reductase] (MNXM728239; keggC:C03024)
- O2 (MNXM735438; chebi:15379), O2, charge 0, SMILES O=O
- 15,16-epoxydolabrene (MNXM746534; chebi:141821), C20H32O, charge 0, SMILES C=C1CCC[C@H]2[C@]3(C)CC[C@](C)(C4CO4)C[C@H]3CC[C@]12C
- [Oxidized NADPH---hemoprotein reductase] (MNXM729103; keggC:C03161)
- 3beta-hydroxy-15,16-epoxydolabrene (MNXM746533; chebi:141820), C20H32O2, charge 0, SMILES C=C1[C@@H](O)CC[C@H]2[C@]3(C)CC[C@](C)(C4CO4)C[C@H]3CC[C@]12C
- H2O (WATER; mnx:WATER), H2O, charge 0, SMILES [H]O[H]
EC numbers: 1.14.14.159 (dolabradiene monooxygenase)

The same reaction in each source database:
- KEGG R12225 (15,16-epoxydolabrene,[reduced NADPH---hemoprotein reductase]:oxygen oxidoreductase (3beta-hydroxy-15,16-epoxydolabrene-forming)): 15,16-Epoxydolabrene + Oxygen + [Reduced NADPH---hemoprotein reductase] <=> 3beta-Hydroxy-15,16-epoxydolabrene + H2O + [Oxidized NADPH---hemoprotein reductase]
